Curated chemical-gene interactions, Comparative Toxicogenomics Database
Organism: Oryctolagus cuniculus

The compound results in increased activity of protein:
- CHRM1 (PMID 11024498)

Compound: Elapid Venoms (MeSH D004546)
